Organism: Homo sapiens

Regulation collected from pathway and interaction resources:
- AR (Androgen receptor) regulates transcription of [this gene product] [HTRIdb; PMID 20610535]
- FOXP3 (Forkhead box protein P3) regulates transcription of [this gene product] [HTRIdb; PMID 20554955]
- Binding partners, no direction known: TCF12 [HINT, HuRI; PMID 33961781]; TCF4 [HINT, HuRI; PMID 33961781]

Intercellular roles and location: intracellular

Target: MSGN1
Identifier: A6NI15
Protein name: Mesogenin-1